Das2010 - Effect of a gamma-secretase inhibitor on Amyloid-beta dynamics (BioModels BIOMD0000000551)

Organism: Macaca mulatta
Publication: PMID 20411345
Annotated as: GO:0097242

Das2010 - Effect of a gamma-secretase inhibitor on Amyloid-beta dynamics
This model is described in the article:
Modeling effect of a ?-secretase inhibitor on amyloid-? dynamics reveals significant role of an amyloid clearance mechanism.
Das R, Nachbar RB, Edelstein-Keshet L, Saltzman JS, Wiener MC, Bagchi A, Bailey J, Coombs D, Simon AJ, Hargreaves RJ, Cook JJ.
Bull. Math. Biol. 2011 Jan; 73(1): 230-247
Abstract:
Aggregation of the small peptide amyloid beta (A?) into oligomers and fibrils in the brain is believed to be a precursor to Alzheimer's disease. A? is produced via multiple proteolytic cleavages of amyloid precursor protein (APP), mediated by the enzymes ?- and ?-secretase. In this study, we examine the temporal dynamics of soluble (unaggregated) A? in the plasma and cerebral-spinal fluid (CSF) of rhesus monkeys treated with different oral doses of a ?-secretase inhibitor. A dose-dependent reduction of A? concentration was observed within hours of drug ingestion, for all doses tested. A? concentration in the CSF returned to its predrug level over the monitoring period. In contrast, A? concentration in the plasma exhibited an unexpected overshoot to as high as 200% of the predrug concentration, and this overshoot persisted as late as 72 hours post-drug ingestion. To account for these observations, we proposed and analyzed a minimal physiological model for A? dynamics that could fit the data. Our analysis suggests that the overshoot arises from the attenuation of an A? clearance mechanism, possibly due to the inhibitor. Our model predicts that the efficacy of A? clearance recovers to its basal (pretreatment) value with a characteristic time of >48 hours, matching the time-scale of the overshoot. These results point to the need for a more detailed investigation of soluble A? clearance mechanisms and their interaction with A?-reducing drugs.

Compartments: CSF (size 1) BTO:0000237; Plasma (size 1) BTO:0000131

Species
- C: in CSF; initial 1; fixed; UniProt P05067 APP. Abeta concentration in CSF
- P: in Plasma; initial 1; fixed; UniProt P05067 APP. Abeta concentration in plasma

Rules and equations
- g_t = {time / tauCSF * aCSF * exp((-bCSF) * tauCSF) if time < tauCSF; otherwise aCSF * exp((-bCSF) * time)}
- f_t = {time / tauplasma * aplasma * exp((-bplasma) * tauplasma) if time < tauplasma; otherwise aplasma * exp((-bplasma) * time)}
- d(C)/dt = Sc / (1 + g_t / Ki) - k1 * C + J
- d(P)/dt = k1 * r * C - J * r - deltap * P * l
- d(l)/dt = epsilon * (1 / (1 + alpha * f_t) - l)

Parameters
l = 1; Sc = 1.16; Ki = 0.0232; k1 = 1.13; J = 0; r = 0.43; deltap = 0.55; epsilon = 0.0206; alpha = 0.522; aplasma = 187; bplasma = 0.089; tauplasma = 1.66
aCSF = 4.92; bCSF = 0.259; tauCSF = 2.06